MNXR204818: reaction in the MetaNetX namespace

Reaction: ATP (MNXM3) + pentaglutamyl folate (MNXM73177) + L-glutamate (MNXM741173) = ADP (MNXM40333) + Hexaglutamyl folate (MNXM56392) + phosphate (MNXM9)
Mass and charge balanced.

The same reaction in each source database:
- VMH FPGS5: ATP + L-glutamate + pentaglutamyl folate (DHF) => h + ADP + hydrogenphosphate + hexaglutamyl folate (DHF)
- VMH FPGS5m: L-glutamate + ATP + pentaglutamyl folate (DHF) => h + hexaglutamyl folate (DHF) + ADP + hydrogenphosphate
